Organism: Yersinia pestis KIM
Source: RegPrecise 3
Regulator type: Transcription factor
Regulation mode: repressor (activator)
Size: 72 genes in 29 operons
Method: comparative genomics reconstruction; positions are relative to the first gene's start codon

Regulated operons:
- adhE. Sites: GATAATGACAATCATTCTC at -339 (score 5); GAcAATcATtcTCAaaAaa at -333 (score 3.7). Genes: adhE (y2023): iron-containing aldehyde-alcohol dehydrogenase.
- sfuA-sfuB-sfuC. Sites: AACAATGATAATCATTTTT at -108 (score 4.8); GATAATCATTTTTATTACC at -102 (score 4.7). Genes: sfuA (y1526): iron(III) ABC transporter, periplasmic protein; sfuB (y1525): iron(III) ABC transporter, permease protein; sfuC (y1524): iron(III) ABC transporter, ATP-binding protein.
- ftnA. Sites: AATAATGTGAATGATTATC at -93 (score 4.4); GTGAATGATTATCATGATG at -87 (score 4.1). Genes: ftnA (y2524): ferritin.
- yiuA-yiuB-yiuC. Sites: CTTATTGATAAGTATTATC at -45 (score 4.3); GATAAGTATTATCATTTGC at -39 (score 4.5). Genes: yiuA (y2875): siderophore ABC transporter, substrate binding periplasmic protein; yiuB (y2874): ferric-enterobactin ABC-transporter, permease component; yiuC (y2873): ferric-enterobactin ABC transporter ATP-binding protein.
- feoA-feoB-feoC. Sites: GAGCATGAAAATAATTCTC at -118 (score 4.1); GAAAATAATTCTCAGTATT at -112 (score 4.4). Genes: feoA (y3912): ferrous iron transport protein A; feoB (y3911): ferrous iron transport protein B; feoC (y3910): ferrous iron transport protein C.
- fhuC-fhuD-fhuB. Sites: CGTTTTAATAATCATTATC at -157 (score 4.4); AATAATCATTATCGTTACC at -151 (score 4.7). Genes: fhuC (y0796): iron-hydroxamate transporter ATP-binding subunit; fhuD (y0797): iron-hydroxamate transporter substrate-binding subunit; fhuB (y0798): iron-hydroxamate transporter permease subunit.
- hmsT. Sites: gataatgataatcataacc at -275 (score 5); gataatcataaccaatatc at -269 (score 4.9). Genes: hmsT (y3756): diguanylate cyclase, involved in hemin storage.
- fhuF. Sites: GCTATTGATAATCACTATC at -67 (score 4.9); GATAATCACTATCATTCTG at -61 (score 4.4). Genes: fhuF (y2642): ferric iron reductase involved in ferric hydroximate transport.
- sitA-sitB-sitC-sitD. Sites: GGTATTGATAATCATTTTC at -39 (score 5.2); GATAATCATTTTCATTTGT at -33 (score 4.7). Genes: sitA (y1897): iron ABC transporter, periplasmic substrate-binding protein; sitB (y1896): ATP-binding protein for iron and manganese ABC transporter; sitC (y1895): iron ABC transporter, membrane protein; sitD (y1894): iron ABC transporter, membrane protein.
- gpmA. Sites: TATAATGATAATAATTATC at -103 (score 5.3); GATAATAATTATCATTGAA at -97 (score 4.6). Genes: gpmA (y3048): phosphoglyceromutase 1.
- hemN1-hugX-y0545. Sites: TCGAATGCTTATGATTATC at -54 (score 4.1); GCTTATGATTATCATTTAA at -48 (score 4.4). Genes: hemN1 (y0547): coproporphyrinogen III oxidase; hugX (y0546): putative heme iron utilization protein; y0545: Flavin reductase.
- sufA-sufB-sufC-sufD-sufS-sufE. Sites: TGAAGTGATAATTATTATC at -129 (score 4.5); GATAATTATTATCACTACC at -123 (score 4.8). Genes: sufA (y1934): scaffold protein for iron-sulfur cluster assembly; sufB (y1935): FeS assembly protein; sufC (y1936): FeS assembly ATPase; sufD (y1937): FeS assembly protein; sufS (y1938): Selenocysteine lyase; sufE (y1939): cysteine desulfuration protein.
- yjjZ. Sites: GATATTGGTTATGATTATC at -4 (score 4.9); GGTTATGATTATCATTATC at 2 (score 5.2). Genes: yjjZ (y3754): putative membrane protein.
- hemP-hemR-hemS-hemT-hemU-hemV. Sites: GATAATGCTTATCACACTG at -48 (score 3.7); GATAGTCGTTATCATTAAG at -30 (score 4.1). Genes: hemP (y0544): hemin uptake protein; hemR (y0543): TonB-dependent outer membrane hemin receptor; hemS (y0542): hemin transport protein; hemT (y0541): hemin ABC transporter, substrate-binding protein; hemU (y0540): hemin transport ABC permease protein; hemV (y0539): hemin transport system ATP-binding protein.
- bfr. Sites: tgaAATaAaAcTCATTcTt at -332 (score 3.9); aAaAcTcATtcTtATTtaC at -326 (score 3.6). Genes: bfr (y3988): bacterioferrin.
- ybtP-ybtQ-ybtX-ybtS. Sites: GTTATTGATAATGGTTATT at -101 (score 4.4); GATAATGGTTATTATTCAC at -95 (score 4.7). Genes: ybtP (y2397): yersiniabactin-iron ABC transporter, ATPase/permease components; ybtQ (y2396): yersiniabactin-iron ABC transporter, inner membrane and ATPase components; ybtX (y2395): MFS siderophore permease, RhtX/FptX family; ybtS (y2394): salicylate/anthranilate synthase.
- ybtA. Sites: GTGAATAATAACCATTATC at -90 (score 4.7); AATAACCATTATCAATAAC at -84 (score 4.6). Genes: ybtA (y2398): AraC-type transcriptional regulator for yersiniabactin uptake and biosynthetic genes.
- sodA. Sites: AGGTTTGATAATCATTTTC at -104 (score 4.4); GATAATCATTTTCAATATC at -98 (score 5). Genes: sodA (y4080): manganese/iron superoxide dismutase.
- yijD-ycdO-ycdB. Sites: CAGAATGATAATCACAATC at -84 (score 4.4); GATAATCACAATCGTTTTA at -78 (score 4.3). Genes: yijD (y2452): iron permease FTR1; ycdO (y2451): Ferrous ion transport periplasmic protein; ycdB (y2450): Dyp-type peroxidase.
- yijD1. Sites: GTTAATGTTAATAAATCTC at -47 (score 4.1); GTTAATAAATCTCATTATT at -41 (score 4.5). Genes: yijD1 (y2370): putative iron permease FTR1.
- mntH. Sites: GCGCTTGATAATTATTCTC at -78 (score 4); GATAATTATTCTCATTTAA at -72 (score 4.6). Genes: mntH (y1500): Mn2+/Fe2+ transporter, NRAMP family.
- fyuA. Site: AGAAATAGTTATCATTTTC at -74 (score 4.6). Genes: fyuA (y2404): TonB-dependent siderophore receptor.
- cfrA. Sites: AGTAATGATAATTGATATC at -103 (score 4.6); GATAATTGATATCATTTGC at -97 (score 4.4). Genes: cfrA (y0850): TonB-dependent outer membrane receptor.
- exbB-exbD. Site: ACTAATGATAATTACTATC at -71 (score 4.8). Genes: exbB (y3495): TonB-dependent siderophore transporter component ExbB; exbD (y3494): TonB-dependent siderophore transporter component ExbD.
- irp2-nrpS-nrpU-nrpT-ybtE. Site: GTTAATAATTATTATTATC at -63 (score 5.1). Genes: irp2 (y2399): non-ribosomal peptide synthase (siderophore synthase); nrpS (y2400): non-ribosomal peptide synthase (siderophore synthase); nrpU (y2401): thiazolinyl-S-HMWP1 reductase, siderophore synthesis; nrpT (y2402): siderophore biosynthetic protein (thioesterase); ybtE (y2403): salicyl-AMP ligase.
- y3342-y3343. Sites: ACAAACGATTTTGATTATC at -41 (score 4.2); GATTTTGATTATCATTCGC at -35 (score 4.6). Genes: y3342: iron(III) ABC transporter, periplasmic protein; y3343: TonB-dependent siderophore receptor.
- iucA1-iucA2-iucB-iucC-iucD-iutA. Site: GATAATGATAACCACTATT at -63 (score 4.8). Genes: iucA1 (y3380): aerobactin synthetase (subunit alpha); iucA2 (y3381): aerobactin synthetase (subunit alpha); iucB (y3382): acetyl CoA:N6-hydroxylsyine acetyl transferase, siderophore biosynthesis; iucC (y3383): aerobactin synthetase (subunit beta); iucD (y3384): L-lysine 6-monooxygenase (NADPH), siderophore biosynthesis; iutA (y3385): TonB-dependent siderophore receptor.
- y3404-y3406. Site: GAAAATGATAATCGTTTGC at -187 (score 4.9). Genes: y3404: TonB-dependent receptor; y3406: siderophore synthetase/polyketide synthase.
- fatB-fatD-fatC-fecE. Sites: GGTAATAAAAATCATTAGC at -26 (score 4.8); AAAAATCATTAGCATTACT at -20 (score 4.2). Genes: fatB (y4043): iron ABC transporter, substrate-binding protein; fatD (y4044): iron ABC transporter, permease component; fatC (y4045): iron ABC transporter, permease component; fecE (y4046): iron ABC transporter, ATP-binding protein.

Regulon: Fur regulon
Biological process: Iron homeostasis
Effector: Iron ion, (Fe2+)
Regulator family: FUR
Regulator locus tag: y1208
Regulog: Fur - Enterobacteriales
